Class: G protein-coupled receptor

Ligands:
- Endogenous: N-oleoylethanolamide (agonist; pEC50 5.4-6.3; human; PMID 16517404, 19901198, 23396314)
- Endogenous: N-palmitoylethanolamine (agonist, full agonist; human)
- Endogenous: SEA (agonist, full agonist; human)
- (R)-N-oleoyltyrosinol (agonist; pEC50 6.3; human; PMID 19901198)
- (S)-N-oleoyltyrosinol (agonist; pEC50 6.2; human; PMID 19901198)
- 1-oleoyl glycerol (agonist; pEC50 5.6; human; PMID 21778222)
- 1-palmitoyl-lysophosphatidylcholine (agonist; pEC50 5.8; human; PMID 15607732)
- 1-stearoyl-lysophosphatidylcholine (agonist; pEC50 5.5; human; PMID 15607732)
- 2-oleoyl glycerol (agonist; pEC50 5.6; human; PMID 21778222)
- APD668 (agonist; pEC50 7.5; rat; PMID 21444206)
- APD668 (agonist; pEC50 8.6; human; PMID 21444206)
- AR231453 (agonist; pEC50 8.2; human; PMID 17289847)
- AS1269574 (agonist, selective; pEC50 5.6; human; PMID 20804735)
- AS1535907 (agonist; pEC50 5.3-5.9; human; PMID 20937249, 21114601, 22365911)
- AS1907417 (agonist; pEC50 6.0; human; PMID 20816753)
- DS-8500a (agonist, selective; pEC50 7.3; human; PMID 30217957)
- JNJ-38431055 (agonist; pEC50 7.3; human; PMID 22264481)
- MBX-2982 (agonist; pEC50 5.3; human; PMID 24751443)
- N-oleoyldopamine (agonist; pEC50 5.5; human; PMID 19901198)
- PSN375963 (agonist, selective; pEC50 5.1; human; PMID 16517404)
- PSN632408 (agonist, selective; pEC50 5.3; human; PMID 16517404)
- YH18968 (agonist; pEC50 8.6; human; PMID 29495245)
- compound 1 [PMID: 21273063] (agonist; pEC50 5.4; human; PMID 21273063)
- compound 1 [PMID: 21939274] (agonist; pEC50 6.1; human; PMID 21939274)
- compound 2 [PMID: 21939274] (agonist; pEC50 8.8; human; PMID 21939274)
- compound 20f [PMID: 21536438] (agonist; pEC50 7.7; human; PMID 21536438)
- compound 23 [PMID: 21444206] (agonist; pEC50 9.2; human; PMID 21444206)
- compound 29a [PMID: 21444206] (agonist; pEC50 9.2; human; PMID 21444206)
- compound 3 [PMID: 21310611] (agonist; pEC50 7.1; human; PMID 21310611)
- compound 36 [PMID: 21273063] (agonist; pEC50 7.7; human; PMID 21273063)
- compound 36j [PMID: 21536438] (agonist; pEC50 8.5; human; PMID 21536438)
- compound 3a [PMID: 21444206] (agonist; pEC50 9.0; human; PMID 21444206)
- compound 3j [PMID: 21444206] (agonist; pEC50 9.1; human; PMID 21444206)
- compound 42 [PMID: 22545772] (agonist; pEC50 8.1; human; PMID 22545772)
- compound 58 [PMID: 21273063] (agonist; pEC50 8.4; human; PMID 21273063)
- compound 8g [PMID: 21444206] (agonist; pEC50 9.3; human; PMID 21444206)
- deziglipel (agonist; pEC50 8.4; human; PMID 41054342)
- lysophosphatidylethanolamine (agonist; pEC50 5.2; human; PMID 15607732)
- lysophosphatidylinositol (agonist; pEC50 5.2; human; PMID 15607732)
- oleoyl-lysophosphatidylcholine (agonist; pEC50 5.8; human; PMID 15607732)
- olvanil (agonist; pEC50 5.1; human; PMID 19901198)
- vanoglipel (agonist; pEC50 7.8; human; PMID 34678732)

Rank order of potency: N-oleoylethanolamide, N-palmitoylethanolamine > SEA (anandamide is ineffective) (Human)
Rank order of potency: N-oleoylethanolamide, N-palmitoylethanolamine > SEA (anandamide is ineffective) (None)

Target: GPR119
Family: GPR18, GPR55 and GPR119
Genes: human GPR119; mouse Gpr119; rat Gpr119